Drug: Linogliride (USAN/INN)
KEGG drug D04739

## Properties
  Formula: C16H22N4O
  Exact mass: 286.1794
  Mol weight: 286.37

## Efficacy
  Antidiabetic

## Targets
  ABCC8(SUR1)/KCNJ11(KIR6.2)

## Pathways of the targets
  ABC transporters (hsa02010)
  Insulin secretion (hsa04911)
  Type II diabetes mellitus (hsa04930)

## Classification
  Target-based classification of drugs > Transporters > ABC transporters > ABCC subfamily > ABCC8(SUR1)/KCNJ11(KIR6.2)

## Comment
  Chemical structure group: DG02893

## Cross-references
  CAS: 75358-37-1
  PubChem: 47206560
  LigandBox: D04739
  J-GLOBAL: J32.882K
